A compound

## Properties
* Formula: C14H14O3
* Exact mass: 230.0943
* Mol weight: 230.26

The compound described above: Aucuparin
KEGG compound C09918
Also called: 3,5-Dimethoxy-(1,1'-biphenyl)-4-ol

## Cross-references
* CAS: 3687-28-3
* PubChem: 12104
* KNApSAcK: C00002980
* NIKKAJI: J346.811I
